SynGO synapse annotation of Syn3
Organism: Mus musculus
Type: Gene Ontology causal activity model
Rationale: In this paper, Feng et al. demonstrated that in the synapsin 3 KO mice, the size of the recycling pool of synaptic vesicles was increased (Fig. 2). Therefore, it can be concluded that synapsin 3 is involved in the clustering of synaptic vesicle. Also, they observed that the amplitudes of IPSCs specifically at GABAergic synapses were strongly reduced in synapsin III knock-out mice (Fig 3). They suggested that synapsin III has different roles in glutamatergic and GABAergic synapses. Moreover, they found that synapsin III has a significant role in the initiation of axonal outgrowth (Fig. 8).. Experimental description: Generation of synapsin III knock-out mice. Standard gene-targeting procedures were used to generate synapsin III knock-out mice essentially as described before (Feng et al., 2000).
Gene products: Syn3

Annotated activities:
1. activity of Syn3 [PMID 12040043]
   part of: synaptic vesicle clustering (occurs in glutamatergic synapse (part of hippocampal formation)) [PMID 12040043]